AMP biosynthesis via de novo pathway in Actinobacillus pleuropneumoniae serotype 5b (strain L20)

Class: Purine metabolism

Sub-pathway: AMP from IMP
Step 1 of 2: Adenylosuccinate synthetase, gene purA (APL_1075), UniProt A3N181, EC 6.3.4.4
  IMP + L-aspartate + GTP = N(6)-(1,2-dicarboxyethyl)-AMP + GDP + phosphate + 2 H(+) [RHEA:15753]
  Cofactors: Mg(2+)
  Location: Cytoplasm
  Evidence for the pathway: by sequence model
